beta-carotene ketolase (CrtO type)
KEGG ortholog K02292
Symbol: crtO

Reactions catalysed
  beta-Carotene <=> Echinenone (R12179)
  Echinenone <=> Canthaxanthin (R12180)

Pathways
  Carotenoid biosynthesis (map00906)
  Metabolic pathways (map01100)
  Biosynthesis of secondary metabolites (map01110)

Genes in model organisms
  Synechocystis sp. PCC 6803: crtO

Cross-references
  COG: COG1233

References
  Fernandez-Gonzalez B et al. A new type of asymmetrically acting beta-carotene ketolase is required for the synthesis of echinenone in the cyanobacterium Synechocystis sp. PCC 6803. J Biol Chem 272:9728-33 (1997) PMID:9092504
